Organisms with evidence: Mycobacterium tuberculosis H37Rv, Streptococcus thermophilus, Homo sapiens, Escherichia coli str. K-12 substr. MG1655, Aspergillus fumigatus Af293, Bacillus subtilis subsp. subtilis str. 168, Arabidopsis thaliana, Aspergillus nidulans, Aspergillus fumigatus, Mycolicibacterium smegmatis MC2 155
Source: MetaCyc
The source copy stores no step order; order and directions below are inferred from shared metabolites.

Steps:
1. dTDP-β-L-rhamnose + N-acetyl-α-D-glucosaminyl-diphospho-trans,octacis-decaprenol => dTDP + α-L-rhamnopyranosyl-(1→3)-N-acetyl-α-D-glucosaminyl-diphospho-trans,octacis-decaprenol + H+ (EC 2.4.1.289)
   enzyme: decaprenyl-N-acetyl-α-D-glucosaminyl-pyrophosphate:dTDP-α-L-rhamnose rhamnosyltransferase [Mycobacterium tuberculosis], encoded by wbbL (Rv3265c); cofactors: Mg2+
   follows step 17
2. UDP-α-D-glucose <=> UDP-α-D-galactose (EC 5.1.3.2)
   enzyme: UDP-glucose-4-epimerase [Streptococcus thermophilus], encoded by galE (P21977)
   enzyme: UDP-galactose 4-epimerase [Homo sapiens], encoded by GALE (Q14376); cofactors: NAD+
   enzyme: UDP-glucose 4-epimerase [Escherichia coli], encoded by galE (b0759); cofactors: NAD+; inhibited by UMP (competitive), UDP-α-D-fucopyranose (competitive), 8-anilinonaphthalenesulfonate (competitive), p-(bromoacetamido)phenyl uridyl pyrophosphate (irreversible), P1-uridyl-P2-phenyl diphosphate (competitive), uridine-5'-diphosphate chloroacetol, uridine-5'-diphosphate bromoacetol, P1-uridyl-P2-methyl diphosphate; located in cytosol
   enzyme: UDP-glucose 4-epimerase [Aspergillus fumigatus], encoded by uge5 (Q4WV46)
   enzyme: UDP-galactose 4-epimerase [Mycobacterium tuberculosis], encoded by galE1 (Rv3634c); cofactors: NAD+; located in cytosol, inner membrane (sensu Actinobacteria)
   enzyme: UDP-galactose 4-epimerase [Bacillus subtilis], encoded by galE (BSU38860)
   enzyme: UDP-D-glucose/UDP-D-galactose 4-epimerase [Arabidopsis thaliana], encoded by UGE1 (At1g12780); cofactors: NAD+; inhibited by NADPH, UDP, UDP-α-D-glucuronate, UDP-L-arabinose, NADH, UDP-N-acetyl-α-D-glucosamine, UDP-α-D-xylose
   enzyme: UDP-galactose 4-epimerase, gene not recorded; cofactors: NAD+; inhibited by NADH (competitive)
   enzyme: UDP-glucose 4-epimerase [Emericella nidulans], encoded by ugeA (C8VAU8); located in cytoplasm
3. UDP-α-D-galactose <=> UDP-α-D-galactofuranose (EC 5.4.99.9)
   enzyme: UDP-galactopyranose mutase [Escherichia coli], encoded by glf (b2036); cofactors: FAD; inhibited by UDP-[3-F]galactofuranose (irreversible); located in cytosol
   enzyme: UDP-galactopyranose mutase [Aspergillus fumigatus], encoded by ugmA (Q4W1X2); cofactors: FAD, NAD(P)H
   enzyme: UDP-galactopyranose mutase [Mycobacterium tuberculosis], encoded by glf (Rv3809c); cofactors: FAD
4. α-L-rhamnopyranosyl-(1→3)-N-acetyl-α-D-glucosaminyl-diphospho-trans,octacis-decaprenol + UDP-α-D-galactofuranose => H+ + β-D-galactofuranosyl-(1→4)-α-L-rhamnopyranosyl-(1→3)-N-acetyl-α-D-glucosaminyl-diphospho-trans,octacis-decaprenol + UDP (EC 2.4.1.-)
   enzyme: rhamnosyl-N-acetyl-glucosaminyl-decaprenyl diphosphate galactofuranosyl transferase [Mycobacterium tuberculosis], encoded by glfT1 (Rv3782)
   follows step 1
5. β-D-galactofuranosyl-(1→4)-α-L-rhamnopyranosyl-(1→3)-N-acetyl-α-D-glucosaminyl-diphospho-trans,octacis-decaprenol + UDP-α-D-galactofuranose => H+ + β-D-galactofuranosyl-(1→5)-β-D-galactofuranosyl-(1→4)-α-L-rhamnopyranosyl-(1→3)-N-acetyl-α-D-glucosaminyl-diphospho-trans,octacis-decaprenol + UDP (EC 2.4.1.-)
   enzyme: galactofuranosyl-rhamnosyl-N-acetyl-glucosaminyl-decaprenyl diphosphate:UDP-D-galacto-1,4-furanose UDP-galactofuranosyl-(1->5)-transferase [Mycobacterium tuberculosis], encoded by glfT1 (Rv3782)
   follows step 3
6. 28 UDP-α-D-galactofuranose + β-D-galactofuranosyl-(1→5)-β-D-galactofuranosyl-(1→4)-α-L-rhamnopyranosyl-(1→3)-N-acetyl-α-D-glucosaminyl-diphospho-trans,octacis-decaprenol => 28 UDP + [β-D-galactofuranosyl-(1→5)-β-D-galactofuranosyl-(1→6)]14-β-D-galactofuranosyl-(1→5)-β-D-galactofuranosyl-(1→4)--L-rhamnopyranosyl-(1→3)-N-acetyl-α-D-glucosaminyl-diphospho-trans,octacis-decaprenol + 28 H+ (EC 2.4.1.288)
   enzyme: galactofuran:UDP-D-galacto-1,4-furanose UDP-galactofuranosyl-(1->6)-transferase [Mycobacterium tuberculosis], encoded by glfT2 (Rv3808c)
   follows step 3
7. [β-D-galactofuranosyl-(1→5)-β-D-galactofuranosyl-(1→6)]14-β-D-galactofuranosyl-(1→5)-β-D-galactofuranosyl-(1→4)--L-rhamnopyranosyl-(1→3)-N-acetyl-α-D-glucosaminyl-diphospho-trans,octacis-decaprenol + 3 trans,octacis-decaprenylphospho-β-D-arabinofuranose => mycobacterial arabinogalactan primed with arabinofuran + 3 trans,octacis-decaprenyl phosphate + 3 H+ (EC 2.4.2.46)
   enzyme: (Galf)30-Rha-GlcNAc-P-P-C50:decaprenyl-phosphoryl-β-D-arabinofuranose arabinofuranosyltransferase [Mycobacterium tuberculosis], encoded by aftA (Rv3792)
   follows step 15
8. mycobacterial arabinogalactan containing linear arabinofuran + 6 trans,octacis-decaprenylphospho-β-D-arabinofuranose => mycobacterial arabinogalactan containing α(1->3) arabinofuran linkages + 6 trans,octacis-decaprenyl phosphate + 6 H+ (EC 2.4.2.47)
   enzyme: arabinogalactan α(1-->3) arabinofuranosyltransferase [Mycobacterium tuberculosis], encoded by aftC (Rv2673); located in inner membrane (sensu Actinobacteria)
   follows step 15, 16
9. mycobacterial arabinogalactan containing α(1->3) arabinofuran linkages + 12 trans,octacis-decaprenylphospho-β-D-arabinofuranose => mycobacterial arabinogalactan containing extended α(1->3) arabinofuran linkages + 12 trans,octacis-decaprenyl phosphate + 12 H+
   enzyme: arabinogalactan α(1-->3) arabinofuranosyl transferase [Mycobacterium tuberculosis], encoded by embA (MT3901)
   enzyme: arabinogalactan α(1-->3) arabinofuranosyltransferase [Mycobacterium tuberculosis], encoded by embB (Rv3795)
   follows step 15
10. mycobacterial arabinogalactan containing extended α(1->3) arabinofuran linkages + 3 trans,octacis-decaprenylphospho-β-D-arabinofuranose => (Araf)51(Galf)30-Rha-GlcNAc-P-P-C50 + 3 trans,octacis-decaprenyl phosphate + 3 H+
   enzyme: arabinogalactan alpha(1-->3) arabinofuranosyltransferase, gene not recorded
   follows step 15
11. (Araf)51(Galf)30-Rha-GlcNAc-P-P-C50 + 12 trans,octacis-decaprenylphospho-β-D-arabinofuranose => mycobacterial arabinogalactan containing α(1->3) and β(1->2) arabinofuran linkages + 12 trans,octacis-decaprenyl phosphate + 12 H+
   enzyme: arabinogalactan:decaprenyl-phosphoryl-β-D-arabinofuranose β(1-->2) arabinofuranosyltransferase [Mycobacterium tuberculosis], encoded by aftB (Rv3805c)
   follows step 15
12. 5-phospho-α-D-ribose 1-diphosphate + trans,octacis-decaprenyl phosphate + H+ => trans,octacis-decaprenylphospho-β-D-ribofuranose 5-phosphate + diphosphate (EC 2.4.2.45)
   enzyme: 5-phospho-α-D-ribose-1-diphosphate:decaprenyl-phosphate 5-phosphoribosyltransferase [Mycobacterium tuberculosis], encoded by ubiA (Rv3806c); cofactors: Mg2+; located in inner membrane (sensu Actinobacteria)
   follows step 16, 7, 8, 9, 10
13. trans,octacis-decaprenylphospho-β-D-ribofuranose 5-phosphate + H2O => trans,octacis-decaprenylphospho-β-D-ribofuranose + phosphate
   enzyme: decaprenylphosphoryl-5-phosphoribose phosphatase [Mycobacterium tuberculosis], encoded by P9WI53 (Rv3807c); located in inner membrane (sensu Actinobacteria)
14. trans,octacis-decaprenylphospho-β-D-ribofuranose + FAD + H+ => trans,octacis-decaprenylphospho-β-D-erythro-pentofuranosid-2-ulose + FADH2 (EC 1.1.98.3)
   enzyme: decaprenylphospho-β-D-ribofuranose 2-dehydrogenase [Mycobacterium tuberculosis], encoded by dprE1 (Rv3790); cofactors: FAD
   enzyme: decaprenylphospho-β-D-ribofuranose 2-dehydrogenase [Mycobacterium smegmatis], encoded by dprE1 (MSMEG_6382)
15. trans,octacis-decaprenylphospho-β-D-erythro-pentofuranosid-2-ulose + NADH + H+ => trans,octacis-decaprenylphospho-β-D-arabinofuranose + NAD+ (EC 1.1.1.333)
   enzyme: decaprenylphospho-β-D-erythro-pentofuranosid-2-ulose 2-reductase [Mycobacterium smegmatis], encoded by dprE2 (MSMEG_6385)
   enzyme: decaprenyl-phosphoryl-2-keto-β-D-erythro-pentofuranose reductase [Mycobacterium tuberculosis], encoded by Rv3791
16. mycobacterial arabinogalactan primed with arabinofuran + 27 trans,octacis-decaprenylphospho-β-D-arabinofuranose => mycobacterial arabinogalactan containing linear arabinofuran + 27 trans,octacis-decaprenyl phosphate + 27 H+
   enzyme: arabinogalactan α(1-->5) arabinofuranosyltransferase [Mycobacterium tuberculosis], encoded by embB (Rv3795), embA (MT3901)
   follows step 7
17. UDP-N-acetyl-α-D-glucosamine + trans,octacis-decaprenyl phosphate => N-acetyl-α-D-glucosaminyl-diphospho-trans,octacis-decaprenol + UMP (EC 2.7.8.35)
   enzyme: decaprenol-monophosphate-N-acetylglucosaminyltransferase [Mycobacterium tuberculosis], encoded by rfe (Rv1302)
   follows step 11, 7, 8, 9, 10
18. a mycobacterial arabinogalactan + α, α'-trehalose 6-α-mycolate => a mycolyl-arabinogalactan-peptidoglycan complex + α,α-trehalose (EC 2.3.1.-)
   enzyme: arabinogalactan: trehalose-mono-mycolate mycolyltransferase [Mycobacterium tuberculosis], encoded by fbpB (Rv1886c), fbpC (Rv0129c), fbpA (Rv3804c)

Genes (25): wbbL, galE, GALE, uge5, galE1, UGE1, ugeA, glf, ugmA, glfT1, glfT2, aftA, aftC, embA, embB, aftB, ubiA, P9WI53, dprE1, dprE2, Rv3791, rfe, fbpB, fbpC, fbpA

Pathway name: mycolyl-arabinogalactan-peptidoglycan complex biosynthesis

Identifier: PWY-6397
Synonyms: arabinogalactan biosynthesis; mAGP
Pathway class: Cell Wall Biosynthesis; Glycan Pathways
Part of: superpathway of mycolyl-arabinogalactan-peptidoglycan complex biosynthesis
Expected taxonomic range: Mycobacteriaceae
